Compound: Isomaltosaccharide
KEGG compound C02695

[Properties]
- Formula: (C12H20O11)n

[Cross-references]
- PubChem: 5662
- ChEBI: 6025
